N-acyl-aromatic-L-amino acid amidohydrolase
EC 3.5.1.114
Class: Hydrolases > Acting on carbon-nitrogen bonds, other than peptide bonds > In linear amides
Systematic name: N-acyl-aromatic-L-amino acid amidohydrolase (carboxylate-forming)
Also called: aminoacylase 3; aminoacylase III; ACY3 (gene name)

## Reaction
(1) an N-acyl-aromatic-L-amino acid + H2O = an aromatic-L-amino acid + a carboxylate
(2) an N-acetyl-L-cysteine-S-conjugate + H2O = an L-cysteine-S-conjugate + acetate

## Reactions in KEGG
N-Acyl-aromatic-L-amino acid + H2O <=> Aromatic amino acid + Carboxylate (R10621)
S-Substituted N-acetyl-L-cysteine + H2O <=> S-Substituted L-cysteine + Acetate (R10553)

## Substrates
N-acyl-aromatic-L-amino acid; H2O; N-acetyl-L-cysteine S-conjugate

## Products
aromatic-L-amino acid; carboxylate; L-cysteine S-conjugate; acetate

## Comment
This enzyme is found in animals and is involved in the hydrolysis of N-acylated or N-acetylated amino acids (except L-aspartate). It preferentially deacetylates Nalpha-acetylated aromatic amino acids and mercapturic acids (S-conjugates of N-acetyl-L-cysteine) that are usually not deacetylated by EC 3.5.1.14, N-acyl-aliphatic-L-amino acid amidohydrolase. The enzyme is significantly activated by Co2+ and Ni2+ [3]. Some bacterial aminoacylases demonstrate substrate specificity for both EC 3.5.1.14 and EC 3.5.1.114. cf. EC 3.5.1.14, N-acyl-aliphatic-L-amino acid amidohydrolase and EC 3.5.1.15, aspartoacylase.

## Orthologs
N-acyl-aromatic-L-amino acid amidohydrolase (ACY3, K18458): human ACY3

## History
EC 3.5.1.114 created 2013

## References
Pushkin A et al. Structural characterization, tissue distribution, and functional expression of murine aminoacylase III. Am J Physiol Cell Physiol 286:C848-56 (2004) PMID:14656720
Newman D et al. Specificity of aminoacylase III-mediated deacetylation of mercapturic acids. Drug Metab Dispos 35:43-50 (2007) PMID:17012540
Tsirulnikov K et al. Mouse aminoacylase 3: a metalloenzyme activated by cobalt and nickel. Biochim Biophys Acta 1794:1049-57 (2009) PMID:19362172
Hsieh JM et al. Structures of aminoacylase 3 in complex with acetylated substrates. Proc Natl Acad Sci U S A 107:17962-7 (2010) PMID:20921362
Tsirulnikov K et al. Inhibition of aminoacylase 3 protects rat brain cortex neuronal cells from the toxicity of 4-hydroxy-2-nonenal mercapturate and 4-hydroxy-2-nonenal. Toxicol Appl Pharmacol 263:303-14 (2012) PMID:22819785
